Genes of central carbon metabolism activated under glucose-limited (red) and ethanol-limited (green) conditions
Global analysis of nutrient control of gene expression in Saccharomyces cerevisiae during growth and starvation. Jian Wu, et al. Proc Natl Acad Sci U S A. 2004 Mar 2;101(9):3148-3153. PMC365758, F2

Genes of central carbon metabolism activated under glucose-limited (red) and ethanol-limited (green) conditions. Boxes are drawn around the sections of the metabolic chart that include the glyoxylate and TCA cycles, respectively, to highlight the gluconeogenic and glucose-catabolic regions of metabolism. Question marks next to gene names indicate uncertainty over their involvement in that step of the pathway.

Automatic matches of the figure's words to Homo sapiens gene names (unchecked): IDH2, SLC7A2, SDHA, KLK15, PAEP, ACO1, ADH4
